2-(4-(5-(3,4-diethoxyphenyl)-1,2,4-oxadiazol-3-yl)-2,3-dihydro-1H-inden-1-yl amino)ethanol
Rattus norvegicus, Comparative Toxicogenomics Database, MeSH C532995

Effects on cell and tissue processes:
- 2-(4-(5-(3,4-diethoxyphenyl)-1,2,4-oxadiazol-3-yl)-2,3-dihydro-1H-inden-1-yl amino)ethanol results in increased neuronal action potential propagation, in Sensory Receptor Cells, Cells, Cultured (PMID 25880547)
